PTPRE: innate immunity interactions
Curated in InnateDB. Organism: Homo sapiens.

PTPRE interacts with SHC1 (physical association). coimmunoprecipitation, T cell, T-lymphocyte cell line, PMID 18093973